Type: protein
Organism: Homo sapiens

Curated causal relations that act on it:
- 6-propyl-2-thiouracil (small molecule) down-regulates the activity of [this protein] by chemical inhibition.
  Evidence (PMID 27347897; Homo sapiens, thyroid gland): The activity of D1 but not D2 or D3 is inhibited by 6n-propylthiouracil (PTU).
- IFNG (Interferon gamma) represses the expression of [this protein] by transcriptional regulation (indirect).
  Evidence (PMID 9397972; Rattus norvegicus): From the results in Figs. 1-3, it is clear that several cytokines reduce the expression of 5'-DI mRNA and enzymatic activity in FRTL-5 cells. These include TNF-a, IL-lb and INF-y.
- IL1B (Interleukin-1 beta) represses the expression of [this protein] by transcriptional regulation (indirect).
  Evidence (PMID 9397972; Rattus norvegicus): From the results in Figs. 1-3, it is clear that several cytokines reduce the expression of 5'-DI mRNA and enzymatic activity in FRTL-5 cells. These include TNF-a, IL-lb and INF-y.
- TNF (Tumor necrosis factor) represses the expression of [this protein] by transcriptional regulation (indirect).
  Evidence (PMID 9397972; Rattus norvegicus): From the results in Figs. 1-3, it is clear that several cytokines reduce the expression of 5'-DI mRNA and enzymatic activity in FRTL-5 cells. These include TNF-a, IL-lb and INF-y.

Regulated entity: DIO1
Identifier: P49895
Protein name: Type I iodothyronine deiodinase